Organism: Saccharolobus solfataricus (strain ATCC 35092 / DSM 1617 / JCM 11322 / P2) (Sulfolobus solfataricus)

Sub-pathway: (S)-malate from fumarate
Step 1 of 1: Fumarate hydratase class II, gene fumC (SSO1077), UniProt P39461, EC 4.2.1.2
  (S)-malate = fumarate + H2O [RHEA:12460] PMID:2124611
  Location: Cytoplasm
  Evidence for the pathway: curator inference

Sub-pathway: isocitrate from oxaloacetate
Step 1 of 2: Citrate synthase, gene gltA (SSO2589), UniProt P80148, EC 2.3.3.16
  oxaloacetate + acetyl-CoA + H2O = citrate + CoA + H(+) [RHEA:16845]
  Regulation: Allosterically inhibited by NADH.

Pathway: tricarboxylic acid cycle (carbohydrate metabolism) in Saccharolobus solfataricus (strain ATCC 35092 / DSM 1617 / JCM 11322 / P2) (Sulfolobus solfataricus).
